Pathway figure: Gene modification of the acetate biosynthesis pathway in Escherichia coli and implementation of the cell recycling technology to increase L-tryptophan production
Paper: Gene modification of the acetate biosynthesis pathway in Escherichia coli and implementation of the cell recycling technology to increase L-tryptophan production. Qingyang Xu, et al. PLoS One. 2017;12(6):e0179240. PMC5473561, F5

Caption: Values in parentheses represent the metabolic flux of TRTHBPA.
